Caption: DEPs–DEMs combined pathway analysis. (A) Specific KEGG IDs were found to be enriched in 39 metabolic pathways; the specific names of the DEPs and DEMs are shown. (B–G) Interaction network of DEPs-DEMs, red indicates upregulated proteins or metabolites, green indicates downregulated proteins or metabolites, and gray represents metabolic pathways.
Paper: The Integration of Metabolomic and Proteomic Analyses Revealed Alterations in Inflammatory-Related Protein Metabolites in Endothelial Progenitor Cells Subjected to Oscillatory Shear Stress. Jie Yu, et al. Front Physiol. 2022;13:825966. PMC8889118, F5
Pathway figure: Integration of Metabolomic and Proteomic Analyses Revealed Alterations in Inflammatory-Related Protein Metabolites in Endothelial Progenitor Cells Subjected to Oscillatory Shear Stress
